MNXR163280: Transport of 5Beta-Cholestane-3Alpha, 7Alpha, 26-Triol, Sodium Symport

Reaction: (25R)-5beta-cholestane-3alpha,7alpha,26-triol [side 1] + Na(+) [side 1] = (25R)-5beta-cholestane-3alpha,7alpha,26-triol [side 2] + Na(+) [side 2]
Mass and charge balanced. Transport between compartments.
Compounds:
- (25R)-5beta-cholestane-3alpha,7alpha,26-triol (MNXM1103845; metacycM:CPD-10586), C27H48O3, charge 0, SMILES C[C@@H](CO)CCC[C@@H](C)[C@H]1CC[C@H]2[C@@H]3[C@H](O)C[C@@H]4C[C@H](O)CC[C@]4(C)[C@H]3CC[C@]12C
- Na(+) (MNXM27; chebi:29101), Na, charge 1, SMILES [Na+]

The same reaction in each source database:
- BiGG XOL7AH3t (Transport of 5Beta-Cholestane-3Alpha, 7Alpha, 26-Triol, Sodium Symport): Sodium [extracellular] + 3alpha,7alpha,26-Trihydroxy-5beta-cholestane [extracellular] = Sodium [cytosol] + 3alpha,7alpha,26-Trihydroxy-5beta-cholestane [cytosol]
- VMH XOL7AH3t: Sodium [cytosol] + 5beta-cholestane-3alpha,7alpha,26-triol [cytosol] => Sodium [extracellular] + 5beta-cholestane-3alpha,7alpha,26-triol [extracellular]
